Regulon: PltR regulon
Species: Pseudomonas aeruginosa M18
Database: CollecTF
Regulator gene: B3G2A3

Activated targets (8):
Operon PAM18_2385 to PAM18_2392
  - PAM18_2385: site GCCTTTGCGCAGCCGCAAAGGC at NC_017548.1:2588368-2588389, Beta-gal reporter assay, EMSA, Site directed mutagenesis, Visual sequence inspection, PMID 22761817
  - PAM18_2386
  - PAM18_2387
  - PAM18_2388
  - PAM18_2389
  - PAM18_2390
  - PAM18_2391
  - PAM18_2392
